Inhibition of 11β-HSD
Key event 1799, AOP-Wiki

Level of organisation: Molecular
Downstream events: Decreased,  plasma 11-ketotestosterone level

Part of:
- Inhibition of 11β-Hydroxysteroid Dehydrogenase leading to decreased population trajectory (AOP 348, as molecular initiating event)